Drug: Dabrafenib (USAN)
KEGG drug D10064

Properties
Formula: C23H20F3N5O2S2
Exact mass: 519.1011
Mol weight: 519.57

Efficacy
Antineoplastic, BRAF kinase inhibitor

Targets
BRAF

Pathways of the targets
MAPK signaling pathway (hsa04010)
ErbB signaling pathway (hsa04012)
Pathways in cancer (hsa05200)

Metabolism
Enzyme: CYP3A4, CYP2C8

Interactions
CYP induction: CYP3A4, CYP2C9

Class
Antineoplastic
DG03159  BRAF inhibitor
Metabolizing enzyme substrate
DG02918  CYP2C8 substrate
DG01633  CYP3A/CYP3A4 substrate
DG02913  CYP3A4 substrate
Metabolizing enzyme inducer
DG02886  CYP2C9 inducer
DG02853  CYP3A/CYP3A4 inducer
DG01635  CYP3A4 inducer

Classification
Anatomical Therapeutic Chemical (ATC) classification > L ANTINEOPLASTIC AND IMMUNOMODULATING AGENTS > L01 ANTINEOPLASTIC AGENTS > L01E PROTEIN KINASE INHIBITORS > L01EC B-Raf serine-threonine kinase (BRAF) inhibitors > L01EC02 Dabrafenib
Drug groups > Antineoplastic > DG03159  BRAF inhibitor > DG00721  Dabrafenib
Drug groups > Metabolizing enzyme substrate > DG02918  CYP2C8 substrate > DG00721  Dabrafenib
Drug groups > Metabolizing enzyme substrate > DG01633  CYP3A/CYP3A4 substrate > DG02913  CYP3A4 substrate > DG00721  Dabrafenib
Drug groups > Metabolizing enzyme inducer > DG02886  CYP2C9 inducer > DG00721  Dabrafenib
Drug groups > Metabolizing enzyme inducer > DG02853  CYP3A/CYP3A4 inducer > DG01635  CYP3A4 inducer > DG00721  Dabrafenib
Target-based classification of drugs > Protein kinases > Serine/threonine kinases > TKL group > BRAF
Drug metabolizing enzymes and transporters [br08309.html] > Drug metabolizing enzymes

Comment
ATC code: L01EC02
Chemical structure group: DG00721
Product (DG00721): D10104<JP/US>

Cross-references
CAS: 1195765-45-7
PubChem: 135626784
PDB-CCD: P06[PDBj]
LigandBox: D10064
